# Phosphoserine phosphatase (gene PSPH, UniProt P78330, HMDBP00887, locus 7p11.2); also called L-3-phosphoserine phosphatase, O-phosphoserine phosphohydrolase, PSP, PSPase

Organism: Homo sapiens
EC: 3.1.3.3
Location: Cytoplasmic
General function: Involved in catalytic activity
Specific function: Catalyzes the last step in the biosynthesis of serine from carbohydrates. The reaction mechanism proceeds via the formation of a phosphoryl-enzyme intermediates.
Domains: Hydrolase (PF00702)

## Reactions
O-phospho-L(or D)-serine + Water = L(or D)-serine + Phosphate (experimental data)
reaction R00582 (experimental data)

## Associated metabolites
Phosphoserine; L-Serine; Magnesium; Phosphate; DL-O-Phosphoserine; Water; D-Serine

## Pathways
3-Phosphoglycerate dehydrogenase deficiency (SMP00721); Dihydropyrimidine Dehydrogenase Deficiency (DHPD) (SMP00179); Dimethylglycine Dehydrogenase Deficiency (SMP00484); Dimethylglycine Dehydrogenase Deficiency (SMP00242); Glycine, serine and threonine metabolism (map00260); Glycine, serine and threonine metabolism (map00260); Hyperglycinemia, non-ketotic (SMP00485); L-serine biosynthesis; Non Ketotic Hyperglycinemia (SMP00223); Sarcosinemia (SMP00244)

## Gene Ontology
Biological process: response to nutrient levels; cellular nitrogen compound metabolic process; response to mechanical stimulus; response to testosterone stimulus; L-serine biosynthetic process
Cellular component: cytosol
Function: phosphoserine phosphatase activity; hydrolase activity, acting on ester bonds; catalytic activity; hydrolase activity; phosphoric ester hydrolase activity; phosphatase activity
Molecular function: phosphoserine phosphatase activity; calcium ion binding; magnesium ion binding
Process: metabolic process; serine family amino acid metabolic process; cellular amino acid and derivative metabolic process; l-serine metabolic process; l-serine biosynthetic process; cellular amino acid metabolic process; cellular metabolic process

## References
PMID 14702039, PMID 15489334, PMID 19413330, PMID 17974005, PMID 9188776, PMID 14673469